Zwint (MGI:MGI:1289227)
Organism: Mus musculus
Type: Gene Ontology causal activity model

Annotated activities:
- Zwint has protein binding; input Prph [physical interaction: PMID 25113441]